1-Nitronaphthalene-5,6-oxide (cpd10497) in ModelSEED biochemistry

formula C10H7NO3, charge 0, mass 189.0; SMILES O=[N+]([O-])c1cccc2c1C=CC1OC21; InChIKey GSAMVXYBVGOJMK-UHFFFAOYSA-N

KEGG C14800

Formed in:
- NADPH + O2 + H+ + 1-Nitronaphthalene => H2O + NADP + 1-Nitronaphthalene-5,6-oxide (rxn04829, EC 1.14.14.1)
Consumed in:
- GSH + 1-Nitronaphthalene-5,6-oxide <=> 1-Nitro-5-hydroxy-6-glutathionyl-5,6-dihydronaphthalene (rxn04832, EC 2.5.1.18)
- GSH + 1-Nitronaphthalene-5,6-oxide <=> 1-Nitro-5-glutathionyl-6-hydroxy-5,6-dihydronaphthalene (rxn04833, EC 2.5.1.18)
- H2O + 1-Nitronaphthalene-5,6-oxide <=> 1,2-Dihydro-5-nitro-1,2-naphthalenediol (rxn04834, EC 3.3.2.9)